# Syt1 (synaptotagmin I)

Organism: Mus musculus
Source: TRRUST v2
Content: regulatory links found by sentence-based text mining and checked by hand

Targets, direction not stated (2):
- Cdh5 (cadherin 5): PMID 24458710
- Myc (Myc proto-oncogene, bHLH transcription factor): PMID 12783888
